Automatic matches of the figure's words to Homo sapiens gene names (unchecked): AK1, ADO, ADA, CD38

Caption: Major pathways of adenosine production, metabolism, and transport.
Paper: Adenosine Kinase on Deoxyribonucleic Acid Methylation: Adenosine Receptor-Independent Pathway in Cancer Therapy. Hao-Yun Luo, et al. Front Pharmacol. 2022;13:908882. PMC9200284, F2
Pathway figure: Adenosine Kinase on Deoxyribonucleic Acid Methylation: Adenosine Receptor-Independent Pathway in Cancer Therapy
